MNXR153981: Very-long-chain 3-oxoacyl-CoA reductase (22:0 forming)

Reaction: 3-hydroxydocosanoyl-CoA + NADP(+) = 3-oxo-docosanoyl-CoA + NADPH
Not balanced or not checked.
Compounds:
- 3-hydroxydocosanoyl-CoA (MNXM1091770; biggM:3hdcscoa)
- NADP(+) (MNXM5; chebi:58349), C21H25N7O17P3, charge -3, SMILES NC(=O)C1=CC=C[N+]([C@@H]2O[C@H](COP(=O)([O-])OP(=O)([O-])OC[C@H]3O[C@@H](N4C=NC5=C4N=CN=C5N)[C@H](OP(=O)([O-])[O-])[C@@H]3O)[C@@H](O)[C@H]2O)=C1
- 3-oxo-docosanoyl-CoA (MNXM1091874; biggM:3odocoscoa)
- NADPH (MNXM738702; chebi:57783), C21H26N7O17P3, charge -4, SMILES NC(=O)C1=CN([C@@H]2O[C@H](COP(=O)([O-])OP(=O)([O-])OC[C@H]3O[C@@H](N4C=NC5=C4N=CN=C5N)[C@H](OP(=O)([O-])[O-])[C@@H]3O)[C@@H](O)[C@H]2O)C=CC1

The same reaction in each source database:
- BiGG 3OAR220_c (Very-long-chain 3-oxoacyl-CoA reductase (22:0 forming)): Nicotinamide adenine dinucleotide phosphate + 3-hydroxydocosanoyl-CoA = H+ + Nicotinamide adenine dinucleotide phosphate - reduced + 3-oxo-docosanoyl-CoA
